EDNRA, endothelin receptor type A (Macaca mulatta)

Lipid-related gene in the LIPID MAPS Proteome Database (LMP014043). Gene ID 704135. UniProt F7HSF3.

Alternate names: endothelin-1 receptor;
Map Location: chromosome:5
KEGG pathways: Calcium signaling pathway; Neuroactive ligand-receptor interaction; Vascular smooth muscle contraction; cAMP signaling pathway; cGMP-PKG signaling pathway
GO function: endothelin receptor activity (IEA)
GO process: artery smooth muscle contraction (IEA); enteric nervous system development (IEA); glucose transport (IEA); head development (IEA); heart development (IEA); in utero embryonic development (IEA); negative regulation of cAMP biosynthetic process (IEA); neural crest cell development (IEA); patterning of blood vessels (IEA); regulation of blood pressure (IEA); respiratory gaseous exchange (IEA); response to hypoxia (IEA)
GO component: integral component of membrane (IEA)
Domains: Endothelin receptor A; Endothelin receptor family; G protein-coupled receptor, rhodopsin-like; GPCR, rhodopsin-like, 7TM